Source: MetaCyc pathway diagram

Processes:
1. SeMet + SAM => SAH + Se-methyl-Se-L-methionine
   catalysed by: methionine S-methyltransferase / selenomethionine Se-methyltransferase
2. Se-methyl-Se-L-methionine => dimethyl selenide

Pathway name: seleno-amino acid detoxification and volatilization I

Identifier: PWY-6931
